Acetylacetone degradation in Acinetobacter johnsonii

Class: Xenobiotic degradation

Member: Acetylacetone-cleaving enzyme, gene dke1, UniProt Q8GNT2, EC 1.13.11.50
  acetylacetone + O2 = methylglyoxal + acetate + H(+) [RHEA:12877] PMID:12379146
  Cofactors: Fe cation
  Function: Cleaves acetylacetone to equimolar amounts of methylglyoxal and acetate, consuming one equivalent of molecular oxygen.
